Olfr654 (MGI:MGI:3030488)
GO-CAM causal activity model. Organism: Mus musculus.

Annotated activities:
- Or52u1 acts causally upstream of or within sensory perception of smell [sequence alignment: PMID 14611657]
- Or52u1 acts causally upstream of or within G protein-coupled receptor signaling pathway [sequence alignment: PMID 14611657]
- Or52u1 has olfactory receptor activity [sequence alignment: PMID 14611657]
Other statements:
- Or52u1 (located in membrane) [sequence alignment: PMID 14611657]